Organism: Aspergillus nidulans (strain FGSC A4 / ATCC 38163 / CBS 112.46 / NRRL 194 / M139) (Emericella nidulans)

Member: Cytosolic neutral trehalase, gene treB, UniProt O42777, EC 3.2.1.28
  alpha,alpha-trehalose + H2O = alpha-D-glucose + beta-D-glucose [RHEA:32675] PMID:10320571
  Cofactors: Ca(2+)
  Regulation: Activated by calcium.
  Location: Cytoplasm
  Function: Hydrolyzes intracellular trehalose to glucose (Probable). The disaccharide trehalose serves as a storage carbohydrate that is mobilized during conidial germination (PubMed:10320571). Regulates the level of trehalose as a protectant for cell integrity during heat stress (PubMed:10320571).
  Evidence for the pathway: curator inference

Pathway: Carbohydrate degradation in Aspergillus nidulans (strain FGSC A4 / ATCC 38163 / CBS 112.46 / NRRL 194 / M139) (Emericella nidulans).
